TBC1D16 (Homo sapiens): relations recorded in Comparative Toxicogenomics Database
Pathway Commons computed the links between genes from records about chemicals. Many just mean that two genes share a chemical or a treatment in the cited papers.

TBC1D16 is affected by 17beta-estradiol [PMID 31614463]; 2-palmitoylglycerol [PMID 37199045]; Arsenic [PMID 25304211]; CGP 52608 [PMID 28238834]; Copper [PMID 20971185]; FR900359 [PMID 37730182]; N(alpha)-methyl-L-tryptophan [PMID 31054353]; N-methyl-4-phenylpyridinium [PMID 24810058]; acrolein [PMID 32699268]; aflatoxin B1 [PMID 21641981, 22100608, 30157460]; alpha-pinene [PMID 32699268]; benzo[a]pyrene [PMID 22316170, 26238291, 30157460]; benzo[a]pyrene diol epoxide I [PMID 26238291]; bisphenol A [PMID 31601247]; butyric acid [PMID 33770205]; cadmium atom [PMID 35301059]; caffeine [PMID 35688186]; camptothecin [PMID 33770205]; cobalt dichloride [PMID 19320972]; copper(II) sulfate [PMID 19549813]; dicrotophos [PMID 28302478]; doxorubicin [PMID 29803840]; formaldehyde [PMID 23649840]; fulvestrant [PMID 31601247]; lead(0) [PMID 31636367].
TBC1D16 is affected by methyl methanesulfonate [PMID 23649840]; nickel atom [PMID 25583101]; ozone [PMID 32699268]; panobinostat [PMID 33770205]; phenobarbital [PMID 19159669]; rotenone [PMID 29955902]; thimerosal [PMID 27188386]; trichostatin A [PMID 28542535]; tunicamycin [PMID 22378314, 29453283]; valproic acid [PMID 23527032, 28001369, 29427782, 33770205]; volatile organic compound [PMID 32699268]; vorinostat [PMID 33770205]; zoledronic acid [PMID 24714768].
TBC1D16 is in a complex with RORA.